EC 2.7.7.B17: primase (sequence-specific) (BRENDA)
Reaction: NTP + 7 dNTP = N(pdN)7 + 7 diphosphate
Class: Transferases > Transferring phosphorus-containing groups > Nucleotidyltransferases
Synonyms: protein ORF904

Protein in Thermococcus nautili: studied in [Gill 2014]
Substrates and products in Thermococcus nautili: PolpTN2 exhibits primase, polymerase and nucleotidyl transferase activities and specifically incorporates dNTPs, to the exclusion of rNTPs. It shows strictly dNTP-dependent primase activity of PolpTN2 [Gill 2014]
Metals and ions in Thermococcus nautili: Mg2+ (required) [Gill 2014]
Function in Thermococcus nautili: evolution (PolpTN2 is indeed formed by the association of an N-terminal DNA polymerase/primase domain and a C-terminal domain whose sequences bear a distant similarity to the catalytic and regulatory subunits, respectively, of heterodimeric (PriS-PriL) archaeal and eukaryotic primases. The N-terminal domain possesses reverse transcriptase activity this activity can reflect an ancestral function of archaeal and eukaryotic primases proteins in the transition from the RNA to the DNA world) [Gill 2014]; physiological function (PolpTN2 exhibits DNA polymerase, DNA primase and nucleotidyl terminal transferase activities. PolpTN2 can efficiently prime DNA synthesis by cellular DNA polymerases, suggesting that this protein is used in vivo as primase for pTN2 plasmid replication. The PriL-like domain enhances the stringency of PolpTN2 polymerase. The N-terminal PriS-like domain of PolpTN2 exhibits all activities of the full-length enzyme but is much less efficient in priming cellular DNA polymerases. The N-terminal domain possesses reverse transcriptase activity) [Gill 2014]
Variants in Thermococcus nautili: to better understand the functions of the two domains of PolpTN2, a shorter form of this enzyme was engineered by removing the PriL-like domain. The truncated enzyme PolpTN2DELTA311-923 is less susceptible to proteolysis than the native one and retains the DNA polymerase, primase and nucleotidyl transferase activities of the intact protein, confirming that the catalytic activity resides in the N-terminal PriS-like domain. The truncated protein displays a reverse transcriptase activity, which is not observed with the intact enzyme [Gill 2014]
Subunits in Thermococcus nautili: the enzyme protein corresponds to a fusion between an N-terminal domain homologous to the small catalytic subunit PriS of heterodimeric archaeal and eukaryotic primases and a C-terminal domain related to their large regulatory subunit PriL. This unique domain configuration is not found in other virus- and plasmid-encoded primases in which PriS-like domains are typically fused to different types of helicases, domain organization of the PolpTN2 primasepolymerase, three-dimensional structure comparisons, overview [Gill 2014]
pH optimum in Thermococcus nautili: 8 (primase assay at) [Gill 2014]
Temperature optimum in Thermococcus nautili: 70 °C (primase assay at) [Gill 2014]
Cloning in Thermococcus nautili: sequence analysis and comparisons of the N-terminal PriS-like domain of PolpTN2 [Gill 2014]
Names used in Thermococcus nautili: archaeo-eukaryotic primase [Gill 2014]; DNA primase/polymerase protein [Gill 2014]; PolpTN2 [Gill 2014]

Protein in Sulfolobus islandicus: Q9C4X5 (ORF56; REN1H1, plasmid pRN1, orf 904) [Joshua 2013]
Function in Sulfolobus islandicus: malfunction (plasmids lacking orf904 and orf56 but harboring the putative origin are transformable when orf904 and orf56 are provided in-trans, a 75-bp region 5' of the orf904 start codon is essential for the complementation) [Joshua 2013]; the loop of the 100-bp structure of the 232-bp region of plasmid pRN1 contains a GTG tri-nucleotide motif, a feature that is important for the primase activity of Orf904. This putative origin and the associated orf56 and orf904 are identified as the minimal replicon of pRN1 [Joshua 2013]
Variants in Sulfolobus islandicus: in-frame deletions of orf 56 and orf904 from pRSP1 generating pRSP10 and pRSP9, respectively. Each of the genes is placed under the control of the putative promoter elements of the cotranscribed genes located at the 5'-end of orf56, in-trans complementation of orf56 and orf904 deletion mutants of pRSP1. Construction of pRN1-based shuttle vectors, comprising orf56 and orf904 as minmal sequence, methylation and transformation, overview [Joshua 2013]
Cloning in Sulfolobus islandicus: cloning of plasmid pRN1, DNA and amino acid sequence determination and analysis, genetic structure and stem-loop structures within the 232-bp pRN1 putative origin of replication, overview. Quantitative RT-PCR expression analysis, mapping the putative origin of replication of pRN1 [Joshua 2013]
Names used in Sulfolobus islandicus: ORF904 [Joshua 2013]; primase [Joshua 2013]

Protein in Sulfolobus islandicus E4-39: Q9C4X5 (ORF56; REN1H1, plasmid pRN1, orf 904) [Joshua 2013]

References:
[Gill 2014] Gill, S.; Krupovic, M.; Desnoues, N.; Beguin, P.; Sezonov, G.; Forterre, P. A highly divergent archaeo-eukaryotic primase from the Thermococcus nautilus plasmid, pTN2 (2014), Nucleic Acids Res., 42, 3707-3719.
[Joshua 2013] Joshua, C.; Perez, L.; Keasling, J. Functional characterization of the origin of replication of pRN1 from Sulfolobus islandicus REN1H1 (2013), PLoS ONE, 8, e84664.